Candidate Homo sapiens genes, from OCR of the figure and alias matching: CDKN2A, RMND5B, RMND5A, TF, BDKRB2, CYCS, SFRP4, BIN2

Caption: Pathway map of the plant hormone signal transduction
Paper: Integrated transcriptomic and metabolomic analysis reveals the regulation mechanism of early bolting and flowering in two cultivars of Angelica sinensis. Chenghao Zhu, et al. Heliyon. 2024 Apr 15;10(7). PMC10990851, F11
Pathway figure: Integrated transcriptomic and metabolomic analysis reveals the regulation mechanism of early bolting and flowering in two cultivars of Angelica sinensis
